ZSCAN4 (zinc finger and SCAN domain containing 4)
Signalling relations curated in SPIKE. Organism: Homo sapiens.

Interacts with: SMAD1 (Y2H) [PMID 15231748]; SMAD9 (Y2H) [PMID 15231748]